hsa-miR-5680
Homo sapiens, miRTarBase

Content: experimentally tested microRNA to target interactions; genes are those of the organism named

Weak evidence from HITS-CLIP, PMID 19536157 (5):
IL6R, DPY19L4, SYNJ2BP, VMP1, PCTP

Weak evidence from HITS-CLIP, PMID 23313552 (3):
- SMAD2 (SMAD family member 2)
- ZNF99 (zinc finger protein 99)
- ATP11A (ATPase phospholipid transporting 11A)

Weak evidence from HITS-CLIP, PMID 23706177 (1):
MBNL1

Weak evidence from HITS-CLIP, PMID 23824327 (10):
- ASS1 (argininosuccinate synthase 1)
- CSRNP3 (cysteine and serine rich nuclear protein 3)
- DERL2 (derlin 2)
- DNTTIP2 (deoxynucleotidyltransferase terminal interacting protein 2)
- KIF13A (kinesin family member 13A)
- LANCL3 (LanC like family member 3)
- MMAB (metabolism of cobalamin associated B)
- PRLR (prolactin receptor)
- SLC6A8 (solute carrier family 6 member 8)
- SMIM18 (small integral membrane protein 18)

Weak evidence from HITS-CLIP, PMID 24906430 (1):
- PARP15 (poly(ADP-ribose) polymerase family member 15)

Weak evidence from HITS-CLIP, PMID 27418678 (4):
LNPEP MCM8 TTC19 ZNF688

Weak evidence from PAR-CLIP, HITS-CLIP, PMID 21572407 (1):
SOWAHC

Weak evidence from PAR-CLIP, PMID 20371350 (16):
- ARHGEF7 (Rho guanine nucleotide exchange factor 7)
- CLEC2D (C-type lectin domain family 2 member D)
- ERI2 (ERI1 exoribonuclease family member 2)
- HSPA4 (heat shock protein family A (Hsp70) member 4)
- KLHL15 (kelch like family member 15)
- LCLAT1 (lysocardiolipin acyltransferase 1)
- MATCAP2 (microtubule associated tyrosine carboxypeptidase 2)
- PAPOLG (poly(A) polymerase gamma)
- PARK7 (Parkinsonism associated deglycase)
- QSER1 (glutamine and serine rich 1)
- THRAP3 (thyroid hormone receptor associated protein 3)
- TRIM71 (tripartite motif containing 71)
- TSHZ1 (teashirt zinc finger homeobox 1)
- ZCCHC14 (zinc finger CCHC-type containing 14)
- ZNF711 (ZFX family zinc finger ZNF711)
- ZWINT (ZW10 interacting kinetochore protein)

Weak evidence from PAR-CLIP, PMID 21572407 (36):
IPMK TRIM59 PDCD10 DDX3Y NT5DC3 SEC63 KLHL28 CLPP CRK ZNF136 UBXN2A OPHN1 CDC42SE2 LCOR RNF141 SLC30A7 ZKSCAN8 SERTAD3 ELMOD2 BUB1 ACP1 CREBBP PRKAB2 SHISA9 DCUN1D3
SCO1 NCOA7 BEND4 MDM2 GAS1 ECHDC1 SDHD TWF1 ITGA2 TMEM97 COXFA4L3

Weak evidence from PAR-CLIP, PMID 22012620 (9):
GGA2, VLDLR, ADAP1, ARL4C, DLC1, NPPC, RAB8B, TAF1D, ATXN7L1

Weak evidence from PAR-CLIP, PMID 22100165 (22):
- LINC00598 (long independently transcribed non-coding RNA 598)
- SEPTIN8 (septin 8)
- ARL4D (ARF like GTPase 4D)
- ZBED3 (zinc finger BED-type containing 3)
- RWDD1 (RWD domain containing 1)
- SLC12A3 (solute carrier family 12 member 3)
- SGCD (sarcoglycan delta)
- ZBTB37 (zinc finger and BTB domain containing 37)
- POU2F1 (POU class 2 homeobox 1)
- ENAH (ENAH actin regulator)
- CCDC80 (coiled-coil domain containing 80)
- PLET1 (placenta expressed transcript 1)
- CLIC5 (CLIC family member 5)
- KLHL20 (kelch like family member 20)
- STAMBP (STAM binding protein)
- PTPRN2 (protein tyrosine phosphatase receptor type N2)
- GRPEL2 (GrpE like 2, mitochondrial)
- TENM1 (teneurin transmembrane protein 1)
- STK17A (serine/threonine kinase 17a)
- ZNF736 (zinc finger protein 736)
- NUFIP2 (nuclear FMR1 interacting protein 2)
- CAB39 (calcium binding protein 39)

Weak evidence from PAR-CLIP, PMID 22291592 (1):
- GTF2H5 (general transcription factor IIH subunit 5)

Weak evidence from PAR-CLIP, PMID 23446348 (26):
- CSNK1E (casein kinase 1 epsilon)
- DDX3X (DEAD-box helicase 3 X-linked)
- DYRK1A (dual specificity tyrosine phosphorylation regulated kinase 1A)
- FBXL5 (F-box and leucine rich repeat protein 5)
- FHL2 (four and a half LIM domains 2)
- GMPS (guanosine monophosphate synthase)
- GTF2A1 (general transcription factor IIA subunit 1)
- H2BC1 (H2B clustered histone 1)
- HACD4 (3-hydroxyacyl-CoA dehydratase 4)
- LMOD3 (leiomodin 3)
- PLA2G2C (phospholipase A2 group IIC)
- POM121C (POM121 transmembrane nucleoporin C)
- PRKD3 (protein kinase D3)
- PRNP (prion protein (Kanno blood group))
- PSMA2 (proteasome 20S subunit alpha 2)
- RBM20 (RNA binding motif protein 20)
- SEH1L (SEH1 like nucleoporin)
- SLC7A1 (solute carrier family 7 member 1)
- TNFSF9 (TNF superfamily member 9)
- TOMM5 (translocase of outer mitochondrial membrane 5)
- TPD52 (tumor protein D52)
- TUBB8 (tubulin beta 8 class VIII)
- WASF3 (WASP family member 3)
- WDR17 (WD repeat domain 17)
- ZNF347 (zinc finger protein 347)
- ZNF696 (zinc finger protein 696)

Weak evidence from PAR-CLIP, PMID 23592263 (33):
AEN ARL5B BAZ2A BTBD3 CCT2 CTNND1 DCAF7 DDX39B DUSP18 DYRK3 EIF4G2 FABP3 FEM1C FIGN FRS2 M6PR MAT2A MLLT10 NR2F2 OSBP RNF41 SCD SYNCRIP TCEA1 THBS1
TMEM170A TRAM1 TXLNA USP12P1 VPS35 WARS1 WDR1 ZNF148

Weak evidence from PAR-CLIP, PMID 24398324 (6):
- CCNT2 (cyclin T2)
- EEF2 (eukaryotic translation elongation factor 2)
- HSPA1B (heat shock protein family A (Hsp70) member 1B)
- OVOL1 (ovo like transcriptional repressor 1)
- SMARCAD1 (SNF2 related chromatin remodeling ATPase with DExD box 1)
- TUBB2A (tubulin beta 2A class IIa)

Weak evidence from PAR-CLIP, PMID 26701625 (11):
- SATB2 (SATB homeobox 2)
- RNF40 (ring finger protein 40)
- LRRC58 (leucine rich repeat containing 58)
- RBM23 (RNA binding motif protein 23)
- FKBP4 (FKBP prolyl isomerase 4)
- PSAP (prosaposin)
- MYH14 (myosin heavy chain 14)
- NUP153 (nucleoporin 153)
- DGKH (diacylglycerol kinase eta)
- MEPCE (methylphosphate capping enzyme)
- HDGF (heparin binding growth factor)

Weak evidence from PAR-CLIP, PMID 27292025 (4):
AMD1, BTG2, FOXK2, WSB2
